Organism: Shewanella baltica (strain OS155 / ATCC BAA-1091)

Sub-pathway: CoA from (R)-pantothenate
Step 1 of 5: Pantothenate kinase, gene coaA (Sbal_4173), UniProt A3DA75, EC 2.7.1.33
  (R)-pantothenate + ATP = (R)-4'-phosphopantothenate + ADP + H(+) [RHEA:16373]
  Location: Cytoplasm
  Evidence for the pathway: by sequence model
Step 4 of 5: Phosphopantetheine adenylyltransferase, gene coaD (Sbal_0068), UniProt A3CYP1, EC 2.7.7.3
  (R)-4'-phosphopantetheine + ATP + H(+) = 3'-dephospho-CoA + diphosphate [RHEA:19801]
  Cofactors: Mg(2+)
  Location: Cytoplasm
  Evidence for the pathway: by sequence model

Pathway: coenzyme A biosynthesis (cofactor biosynthesis) in Shewanella baltica (strain OS155 / ATCC BAA-1091).
